5-Aminopentanal (cpd09206) in ModelSEED biochemistry

formula C5H12NO, charge 1, mass 102.0; SMILES [NH3+]CCCCC=O; InChIKey SZBGXBOFCGNPEU-UHFFFAOYSA-O

Synonyms: 1-amino-5-oxopentane; 5-ammoniopentanal cation; 5-oxopentan-1-aminium

KEGG C12455; MetaCyc CPD-12763; ChEBI 144896

Formed in:
- H2O + O2 + Cadaverine => NH3 + H2O2 + 5-Aminopentanal (rxn04571, EC 1.4.3.21)
- 2-Oxoglutarate + Cadaverine <=> L-Glutamate + 5-Aminopentanal (rxn55096)
Consumed in:
- 5-Aminopentanal <=> H2O + Piperideine (rxn04572)
- H2O + NAD + 5-Aminopentanal => NADH + 2 H+ + 5-Aminopentanoate (rxn55097)